Galactosamine
Homo sapiens, Comparative Toxicogenomics Database, MeSH D005688

Galactosamine results in decreased expression of mRNA:
- CPT1A, CYP3A4, PPARA (PMID 17936189)
- NDUFB6 (PMID 19523936)

Galactosamine results in increased expression of mRNA:
- NOS2 (PMID 17936189)

Interactions in context:
- alpha-Tocopherol inhibits the reaction [Galactosamine results in increased cleavage of and results in increased activity of CASP3 protein] (PMID 17936189)
- [Galactosamine co-treated with TNF protein] results in increased activity of CASP3 protein (PMID 26176423)
- Galactosamine results in increased cleavage of and results in increased activity of CASP3 protein (PMID 17936189)
- Ketoconazole inhibits the reaction [Galactosamine results in increased activity of CASP3 protein] (PMID 17936189)
- Rifampin promotes the reaction [Galactosamine results in increased activity of CASP3 protein] (PMID 17936189)
- alpha-Tocopherol inhibits the reaction [Galactosamine results in decreased expression of CPT1A mRNA] (PMID 17936189)
- alpha-Tocopherol inhibits the reaction [Galactosamine results in decreased expression of CYP3A4 mRNA] (PMID 17936189)
- Galactosamine inhibits the reaction [alpha-Tocopherol results in increased expression of CYP3A4 mRNA] (PMID 17936189)
- Galactosamine inhibits the reaction [Rifampin results in increased expression of CYP3A4 mRNA] (PMID 17936189)
- Galactosamine analog inhibits the reaction [TNF results in increased expression of ICAM1 protein] (PMID 16431966)
- Acetylcysteine inhibits the reaction [Galactosamine results in decreased expression of NDUFB6 mRNA] (PMID 19523936)
- coenzyme Q10 inhibits the reaction [Galactosamine results in decreased expression of NDUFB6 mRNA] (PMID 19523936)
- manganese(III)-tetrakis(4-benzoic acid)porphyrin inhibits the reaction [Galactosamine results in decreased expression of NDUFB6 mRNA] (PMID 19523936)
- alpha-Tocopherol inhibits the reaction [Galactosamine results in increased activity of [NFKB1 protein binds to NFKB1 protein]] (PMID 17936189)
- alpha-Tocopherol inhibits the reaction [Galactosamine results in increased activity of [RELA protein binds to NFKB1 protein]] (PMID 17936189)
- Galactosamine results in increased activity of [NFKB1 protein binds to NFKB1 protein] (PMID 17936189)
- Galactosamine results in increased activity of [RELA protein binds to NFKB1 protein] (PMID 17936189)
- alpha-Tocopherol inhibits the reaction [Galactosamine results in increased expression of NOS2 mRNA] (PMID 17936189)
- alpha-Tocopherol inhibits the reaction [Galactosamine results in decreased expression of PPARA mRNA] (PMID 17936189)

Effects on cell and tissue processes:
- [Galactosamine co-treated with TNF protein] results in increased cell death, in Liver, Cell Line, Tumor (PMID 26176423)
- alpha-Tocopherol inhibits the reaction [Galactosamine results in increased positive regulation of apoptotic DNA fragmentation], in Hepatocytes, Cells, Cultured (PMID 17936189)
- Galactosamine results in increased positive regulation of apoptotic DNA fragmentation, in Hepatocytes, Cells, Cultured (PMID 17936189)
- Galactosamine results in increased positive regulation of apoptotic DNA fragmentation, in Hep G2 Cells (PMID 17936189)
- Ketoconazole inhibits the reaction [Galactosamine results in increased positive regulation of apoptotic DNA fragmentation], in Hep G2 Cells (PMID 17936189)
- Rifampin promotes the reaction [Galactosamine results in increased positive regulation of apoptotic DNA fragmentation], in Hep G2 Cells (PMID 17936189)
- Galactosamine results in increased positive regulation of hydrogen peroxide biosynthetic process, in Hepatocytes, Cells, Cultured (PMID 17936189)
- alpha-Tocopherol inhibits the reaction [Galactosamine results in increased positive regulation of necrotic cell death], in Hepatocytes, Cells, Cultured (PMID 17936189)
- Galactosamine results in increased positive regulation of necrotic cell death, in Hepatocytes, Cells, Cultured (PMID 17936189)
- Galactosamine results in increased vitamin E metabolic process, in Hepatocytes, Cells, Cultured (PMID 17936189)
- [Galactosamine results in increased vitamin E metabolic process] which results in increased abundance of alpha-Tocopherol, in Hepatocytes, Cells, Cultured (PMID 17936189)
- [Galactosamine results in increased vitamin E metabolic process] which results in increased abundance of carboxyethyl-hydroxychroman, in Hepatocytes, Cells, Cultured (PMID 17936189)
- [Galactosamine results in increased vitamin E metabolic process] which results in increased abundance of gamma-Tocopherol, in Hepatocytes, Cells, Cultured (PMID 17936189)
- [Galactosamine results in increased vitamin E metabolic process] which results in increased abundance of plastochromanol 8, in Hepatocytes, Cells, Cultured (PMID 17936189)
- [Galactosamine results in increased vitamin E metabolic process] which results in increased abundance of tocotrienol, alpha, in Hepatocytes, Cells, Cultured (PMID 17936189)
